Activation of PI3K/Akt Signaling Pathway in Rat Hypothalamus Induced by an Acute Oral Administration of D-Pinitol
Activation of PI3K/Akt Signaling Pathway in Rat Hypothalamus Induced by an Acute Oral Administration of D-Pinitol. Dina Medina-Vera, et al. Nutrients. 2021 Jul;13(7):2268. PMC8308282, F1

(A), Chemist structure of myo-Inositol, D-chiro-Inositol, and Pinitol (DPIN). DPIN is the 3-O-methyl form of D-chiro-inositol (DCI) and is found as a cyclitol, a cyclic polyol. (B), Schematic diagram depicting the signaling of the Phosphatidylinositol-3-kinase/Protein kinase B (PI3K/Akt) pathway via Insulin Receptor Substrate 1 (IRS-1). Glycogen synthase kinase 3β (GSK-3β); glycogen synthase (GS); Tensin homolog (PTEN); Protein phosphatase 2C (PP2C); Adenosine monophosphate-activated protein kinase (AMPK); protein kinase A (PKA) and mammalian Target of Rapamycin Complex 1 (mTORC1).
